Receptor: CX3CR1
Organism: Homo sapiens
Protein name: CX3C chemokine receptor 1

Ligands in cell-cell communication lists:
CX3CL1 (Fractalkine): listed by Baccin 2019 (via LIANA), CellCall (via LIANA), CellChatDB (via LIANA), CellChatDB v2, CellPhoneDB (via LIANA), CellPhoneDB v5, CellTalkDB, Cellinker (via LIANA), ConnectomeDB2025, EMBRACE (via LIANA), Guide to Pharmacology (via LIANA), HPMR (via LIANA), ICELLNET (via LIANA), ICELLNET v2, Kirouac 2010 (via LIANA), LIANA consensus, LRdb, NicheNet v1, NicheNet v2, OmniPath ligrecextra, Pavlicev 2017, Qiao 2014, Ramilowski 2015, connectomeDB2020, iTALK; CX3C signalling; secreted signaling; KEGG: hsa04060; Signaling by Chemokines; ligand-receptor; Chemokine: CX3C; secreted ligand; literature supported; stimulation; cytokine; PMID 24218476, 22633458, 10699158, 11432858, 14607932, 9931005, 9390561, 23125415, 10488147, 28389721, 16189514
CCL26 (C-C motif chemokine 26): listed by CellCall (via LIANA), Cellinker (via LIANA), ConnectomeDB2025, ICELLNET (via LIANA), ICELLNET v2, LIANA consensus, NicheNet v1, NicheNet v2, OmniPath ligrecextra, iTALK; Chemokine: CC; predicted; stimulation; cytokine; PMID 22633458, 20974991, 36790376, 29637711
CX3CL1 (Fractalkine): listed by Kirouac 2010
H3BSR6: listed by OmniPath ligrecextra; PMID 9931005, 14607932, 11432858, 9390561